The Wnt signaling pathway in the development of cardiac fibrosis and potential targets of their inhibitors
Wnt Signaling Inhibitors as Therapeutic Approach in Ischemic Heart Disease. Barbora Boťanská Svetláková, et al. Molecules. 2024 Dec;29(24). PMC11677181, F2

The role of the Wnt signaling pathway in the development of cardiac fibrosis and potential targets of their inhibitors. Abbreviations: Wnt—Wnt protein; Ang-II—angiotensin II; TGF-ß—transforming growth factor ß; Smad—Smad proteins; JNK—c-Jun N-terminal kinase; CBP—CREB-binding protein; MMPs—matrix metalloproteinases; TIMPs— tissue inhibitors of matrix metalloproteinases; Cx43—connexin 43. Red Xs represent sites for potential inhibition of Wnt signaling. More details are provided in the text
